Relations of Homo sapiens LINC01250 in Comparative Toxicogenomics Database, through Pathway Commons

LINC01250 is affected by aflatoxin B1 [PMID 30157460]; valproic acid [PMID 28853863, 29201983].